The Leaf Senescence Related (LSR) Family (TC 9.B.463)
=====================================================

Transporter Classification Database family. Class 9: Incompletely Characterized Transport Systems; subclass 9.B: Putative transport proteins.

The Leaf Senescence Related (LSR) Family Senescence is the final stage in the life history of a leaf, whereby plants relocate nutrients from leaves to other developing organs. The network-based molecular mechanism that incorporates various environmental signals with leaf age, and involves a complex process with the coordinated actions of multiple pathways. Feng et al. 2022 identified a novel participant, named LSR1 (Leaf Senescence Related 1), that is involved in the regulation of leaf senescence. A loss-of-function lsr1-1 mutant showed delayed leaf senescence whereas the overexpression of LSR1 accelerated senescence. LSR1 encodes a lipid transfer protein, and the protein is located in chloroplast and intercellular space. LSR1 may be involved in the regulation of leaf senescence by transporting lipids in plants (Feng et al. 2022).